Aflatoxin B1 (part 6 of 7)
Homo sapiens, Comparative Toxicogenomics Database, MeSH D016604

- MIR138-1 mRNA alternative form inhibits the reaction [[CYP2A13 protein co-treated with Aflatoxin B1] results in increased phosphorylation of PDPK1 protein] (PMID 26084420)
- Nicotine inhibits the reaction [CYP2A13 protein results in increased susceptibility to Aflatoxin B1] (PMID 22743290)
- CYP2A6 protein results in increased susceptibility to Aflatoxin B1 (PMID 11189750)
- CYP2J2 mRNA results in increased susceptibility to Aflatoxin B1 (PMID 29555536)
- [CYP2S1 protein co-treated with cumene hydroperoxide] results in increased oxidation of Aflatoxin B1 (PMID 19713358)
- [CYP2S1 protein co-treated with Hydrogen Peroxide] results in increased oxidation of Aflatoxin B1 (PMID 19713358)
- Aflatoxin B1 promotes the reaction [NR1I2 protein binds to CYP3A4 promoter] (PMID 21641981)
- CYP3A4 mRNA results in increased susceptibility to Aflatoxin B1 (PMID 29555536)
- CYP3A4 protein affects the metabolism of Aflatoxin B1 (PMID 2271712, 2655891)
- CYP3A4 protein promotes the reaction [Aflatoxin B1 binds to Deoxyguanosine] (PMID 21907773)
- CYP3A4 protein promotes the reaction [Aflatoxin B1 results in increased activity of TP53 protein] (PMID 20655369)
- CYP3A4 protein results in increased activity of Aflatoxin B1 (PMID 15988000)
- CYP3A4 protein results in increased metabolism of Aflatoxin B1 (PMID 20707407)
- [CYP3A4 protein results in increased metabolism of Aflatoxin B1] which results in increased chemical synthesis of aflatoxin B1-2,3-oxide (PMID 20707407)
- [CYP3A4 protein results in increased metabolism of Aflatoxin B1] which results in increased chemical synthesis of aflatoxin Q1 (PMID 20707407)
- [CYP3A4 protein results in increased metabolism of Aflatoxin B1] which results in increased phosphorylation of H2AX protein (PMID 31103741)
- CYP3A4 protein results in increased susceptibility to Aflatoxin B1 (PMID 11189750)
- [POR protein co-treated with CYP3A4 protein] results in increased susceptibility to Aflatoxin B1 (PMID 27913846)
- Vanadates inhibits the reaction [Aflatoxin B1 results in increased activity of CYP3A4 protein] (PMID 33164849)
- CYP3A5 protein results in increased activity of Aflatoxin B1 (PMID 15454734)
- [CYP3A7 co-treated with NAT1] results in increased susceptibility to Aflatoxin B1 (PMID 7625840)
- [CYP3A7 co-treated with NAT2] results in increased susceptibility to Aflatoxin B1 (PMID 7625840)
- [CYP3A7 co-treated with POR] results in increased susceptibility to Aflatoxin B1 (PMID 7625840)
- [Aflatoxin B1 co-treated with beta-Naphthoflavone] results in decreased expression of DAG1 protein (PMID 39638853)
- [Aflatoxin B1 co-treated with beta-Naphthoflavone] results in decreased expression of DCAF13 protein (PMID 39638853)
- [Aflatoxin B1 co-treated with beta-Naphthoflavone] results in increased expression of DDB2 protein (PMID 39638853)
- [Aflatoxin B1 co-treated with beta-Naphthoflavone] results in decreased expression of DDX24 protein (PMID 39638853)
- [Aflatoxin B1 co-treated with beta-Naphthoflavone] results in decreased expression of DDX27 protein (PMID 39638853)
- [Aflatoxin B1 co-treated with beta-Naphthoflavone] results in decreased expression of DDX49 protein (PMID 39638853)
- [Aflatoxin B1 co-treated with beta-Naphthoflavone] results in decreased expression of DDX54 protein (PMID 39638853)
- [Aflatoxin B1 co-treated with beta-Naphthoflavone] results in decreased expression of DDX56 protein (PMID 39638853)
- [Aflatoxin B1 co-treated with beta-Naphthoflavone] results in increased expression of DNAJA1 protein (PMID 39638853)
- [Aflatoxin B1 co-treated with beta-Naphthoflavone] results in increased expression of DNAJA2 protein (PMID 39638853)
- [Aflatoxin B1 co-treated with beta-Naphthoflavone] results in decreased expression of DNTTIP2 protein (PMID 39638853)
- DOK6 gene SNP affects the susceptibility to Aflatoxin B1 (PMID 25622337)
- EBF4 gene SNP affects the susceptibility to Aflatoxin B1 (PMID 25622337)
- [Aflatoxin B1 co-treated with beta-Naphthoflavone] results in decreased expression of EBNA1BP2 protein (PMID 39638853)
- [Aflatoxin B1 co-treated with beta-Naphthoflavone] results in decreased expression of EDF1 protein (PMID 39638853)
- [Aflatoxin B1 co-treated with beta-Naphthoflavone] results in decreased expression of EMG1 protein (PMID 39638853)
- [Aflatoxin B1 co-treated with beta-Naphthoflavone] results in increased expression of EPHA2 protein (PMID 39638853)
- EPHX1 gene mutant form results in increased susceptibility to Aflatoxin B1 (PMID 7892276)
- [Aflatoxin B1 co-treated with beta-Naphthoflavone] results in decreased expression of FASN protein (PMID 39638853)
- TP53 protein affects the reaction [Aflatoxin B1 results in increased expression of FDXR mRNA] (PMID 22100608)
- [Aflatoxin B1 co-treated with beta-Naphthoflavone] results in decreased expression of FN1 protein (PMID 39638853)
- [Aflatoxin B1 co-treated with beta-Naphthoflavone] results in decreased expression of FNDC3B protein (PMID 39638853)
- [Aflatoxin B1 co-treated with beta-Naphthoflavone] results in decreased expression of FTSJ3 protein (PMID 39638853)
- [Aflatoxin B1 co-treated with beta-Naphthoflavone] results in increased expression of GDF15 protein (PMID 39638853)
- [Aflatoxin B1 co-treated with beta-Naphthoflavone] results in decreased expression of GNL2 protein (PMID 39638853)
- [Aflatoxin B1 co-treated with beta-Naphthoflavone] results in decreased expression of GNL3 protein (PMID 39638853)
- GNMT inhibits the reaction [Aflatoxin B1 results in increased abundance of aflatoxin B1-DNA adduct] (PMID 19146867)
- GNMT protein affects the localization of Aflatoxin B1 (PMID 19146867)
- GNMT results in decreased susceptibility to Aflatoxin B1 (PMID 19146867)
- [Aflatoxin B1 co-treated with beta-Naphthoflavone] results in decreased expression of GPC3 protein (PMID 39638853)
- GSTA4 gene SNP affects the susceptibility to Aflatoxin B1 (PMID 12907637)
- GSTM1 gene mutant form results in increased susceptibility to Aflatoxin B1 (PMID 7892276)
- [Aflatoxin B1 co-treated with beta-Naphthoflavone] results in decreased expression of GTPBP4 protein (PMID 39638853)
- [Aflatoxin B1 co-treated with beta-Naphthoflavone] results in decreased expression of H1-2 protein (PMID 39638853)
- [Aflatoxin B1 co-treated with beta-Naphthoflavone] results in decreased expression of H1-4 protein (PMID 39638853)
- 2,4,3',5'-tetramethoxystilbene inhibits the reaction [Aflatoxin B1 results in increased expression of H2AX protein] (PMID 36442682)
- 3-methyladenine inhibits the reaction [Aflatoxin B1 results in increased expression of H2AX protein] (PMID 34396909)
- [Aflatoxin B1 co-treated with versicolorin A] results in increased expression of H2AX protein (PMID 33984424)
- diphenyleneiodonium inhibits the reaction [Aflatoxin B1 results in increased expression of H2AX protein] (PMID 34396909)
- TP53 protein affects the reaction [Aflatoxin B1 results in increased phosphorylation of H2AX protein] (PMID 28882572)
- versicolorin A promotes the reaction [Aflatoxin B1 results in increased expression of H2AX protein] (PMID 33984424)
- finrozole inhibits the reaction [Aflatoxin B1 results in increased expression of HSD17B1 mRNA] (PMID 23402939)
- finrozole inhibits the reaction [Aflatoxin B1 results in increased expression of HSD3B1 mRNA] (PMID 23402939)
- [Aflatoxin B1 co-treated with beta-Naphthoflavone] results in increased expression of HSPA4L protein (PMID 39638853)
- [Aflatoxin B1 co-treated with beta-Naphthoflavone] results in increased expression of ICAM1 protein (PMID 39638853)
- Aflatoxin B1 results in increased expression of and results in increased phosphorylation of IGF1R protein (PMID 20036727)
- [Zearalenone co-treated with Aflatoxin B1] results in decreased expression of IL6 mRNA (PMID 28965971)
- [Aflatoxin B1 co-treated with beta-Naphthoflavone] results in increased expression of IMPDH2 protein (PMID 39638853)
- Decitabine inhibits the reaction [Aflatoxin B1 results in decreased expression of INTS1 mRNA] (PMID 28458013)
- Decitabine inhibits the reaction [Aflatoxin B1 results in decreased expression of JUNB mRNA] (PMID 28458013)
- [Aflatoxin B1 co-treated with beta-Naphthoflavone] results in decreased expression of LDLR protein (PMID 39638853)
- [Aflatoxin B1 co-treated with beta-Naphthoflavone] results in increased expression of LSR protein (PMID 39638853)
- 1-(2-(3-(4-methoxyphenyl)propoxy)-4-methoxyphenylethyl)-1H-imidazole inhibits the reaction [Aflatoxin B1 results in increased phosphorylation of MAPK1 protein] (PMID 27818125)
- 2-(2-amino-3-methoxyphenyl)-4H-1-benzopyran-4-one inhibits the reaction [Aflatoxin B1 results in increased phosphorylation of MAPK1 protein] (PMID 34396909)
- ethyl-1-(4-(2*3*3-trichloroacrylamide)phenyl)-5-(trifluoromethyl)-1H-pyrazole-4-carboxylate inhibits the reaction [Aflatoxin B1 results in increased phosphorylation of MAPK1 protein] (PMID 27818125)
- ML 204 inhibits the reaction [Aflatoxin B1 results in increased phosphorylation of MAPK1 protein] (PMID 27818125)
- Ruthenium Red inhibits the reaction [Aflatoxin B1 results in increased phosphorylation of MAPK1 protein] (PMID 27818125)
- 1-(2-(3-(4-methoxyphenyl)propoxy)-4-methoxyphenylethyl)-1H-imidazole inhibits the reaction [Aflatoxin B1 results in increased phosphorylation of MAPK3 protein] (PMID 27818125)
- 2-(2-amino-3-methoxyphenyl)-4H-1-benzopyran-4-one inhibits the reaction [Aflatoxin B1 results in increased phosphorylation of MAPK3 protein] (PMID 34396909)
- ethyl-1-(4-(2*3*3-trichloroacrylamide)phenyl)-5-(trifluoromethyl)-1H-pyrazole-4-carboxylate inhibits the reaction [Aflatoxin B1 results in increased phosphorylation of MAPK3 protein] (PMID 27818125)
- ML 204 inhibits the reaction [Aflatoxin B1 results in increased phosphorylation of MAPK3 protein] (PMID 27818125)
- Ruthenium Red inhibits the reaction [Aflatoxin B1 results in increased phosphorylation of MAPK3 protein] (PMID 27818125)
- [Aflatoxin B1 co-treated with aflatoxin B2 co-treated with aflatoxin G1 co-treated with aflatoxin G2] results in decreased expression of MRPL12 mRNA (PMID 31904472)
- [Plant Extracts co-treated with Aflatoxin B1 co-treated with aflatoxin B2 co-treated with aflatoxin G1 co-treated with aflatoxin G2] results in decreased expression of MRPL12 mRNA (PMID 31904472)
- [Aflatoxin B1 co-treated with beta-Naphthoflavone] results in decreased expression of MRPS18C protein (PMID 39638853)
- gluconic acid inhibits the reaction [Zinc Sulfate promotes the reaction [Aflatoxin B1 results in increased expression of MT1A mRNA]] (PMID 27017951)
- Zinc Sulfate promotes the reaction [Aflatoxin B1 results in increased expression of MT1A mRNA] (PMID 27017951)
- gluconic acid inhibits the reaction [Zinc Sulfate promotes the reaction [Aflatoxin B1 results in increased expression of MT2A mRNA]] (PMID 27017951)
- Zinc Sulfate promotes the reaction [Aflatoxin B1 results in increased expression of MT2A mRNA] (PMID 27017951)
- [Aflatoxin B1 co-treated with beta-Naphthoflavone] results in decreased expression of MYBBP1A protein (PMID 39638853)
- Decitabine inhibits the reaction [Aflatoxin B1 results in decreased expression of NAV1 mRNA] (PMID 28458013)
- [Aflatoxin B1 co-treated with aflatoxin B2 co-treated with aflatoxin G1 co-treated with aflatoxin G2] results in increased expression of ND3 mRNA (PMID 31904472)
- [Plant Extracts co-treated with Aflatoxin B1 co-treated with aflatoxin B2 co-treated with aflatoxin G1 co-treated with aflatoxin G2] results in increased expression of ND3 mRNA (PMID 31904472)
- [Aflatoxin B1 co-treated with aflatoxin B2 co-treated with aflatoxin G1 co-treated with aflatoxin G2] results in increased expression of ND4 mRNA (PMID 31904472)
- [Plant Extracts co-treated with Aflatoxin B1 co-treated with aflatoxin B2 co-treated with aflatoxin G1 co-treated with aflatoxin G2] results in increased expression of ND4 mRNA (PMID 31904472)
- [Aflatoxin B1 co-treated with aflatoxin B2 co-treated with aflatoxin G1 co-treated with aflatoxin G2] results in increased expression of ND4L mRNA (PMID 31904472)
- [Plant Extracts co-treated with Aflatoxin B1 co-treated with aflatoxin B2 co-treated with aflatoxin G1 co-treated with aflatoxin G2] results in increased expression of ND4L mRNA (PMID 31904472)
- [Aflatoxin B1 co-treated with aflatoxin B2 co-treated with aflatoxin G1 co-treated with aflatoxin G2] results in decreased expression of ND5 mRNA (PMID 31904472)
- [Aflatoxin B1 co-treated with beta-Naphthoflavone] results in decreased expression of NIFK protein (PMID 39638853)
- [Aflatoxin B1 co-treated with beta-Naphthoflavone] results in decreased expression of NOL7 protein (PMID 39638853)
- [Aflatoxin B1 co-treated with beta-Naphthoflavone] results in decreased expression of NOP14 protein (PMID 39638853)
- [Aflatoxin B1 co-treated with beta-Naphthoflavone] results in decreased expression of NOP16 protein (PMID 39638853)
- [Zearalenone co-treated with Aflatoxin B1] results in increased expression of NOTCH1 mRNA (PMID 28965971)
- [Aflatoxin B1 co-treated with beta-Naphthoflavone] results in decreased expression of NRCAM protein (PMID 39638853)
- [Aflatoxin B1 co-treated with beta-Naphthoflavone] results in decreased expression of NSA2 protein (PMID 39638853)
- [Plant Extracts co-treated with Aflatoxin B1 co-treated with aflatoxin B2 co-treated with aflatoxin G1 co-treated with aflatoxin G2] results in decreased expression of OSGIN1 mRNA (PMID 31904472)
- Methoxsalen inhibits the reaction [Aflatoxin B1 results in increased expression of PARP1 protein modified form] (PMID 22743290)
- Nicotine inhibits the reaction [Aflatoxin B1 results in increased expression of PARP1 protein modified form] (PMID 22743290)
- [Aflatoxin B1 co-treated with beta-Naphthoflavone] results in decreased expression of PDAP1 protein (PMID 39638853)
- [Aflatoxin B1 co-treated with beta-Naphthoflavone] results in decreased expression of PDCD11 protein (PMID 39638853)
- [Aflatoxin B1 co-treated with beta-Naphthoflavone] results in decreased expression of PES1 protein (PMID 39638853)
- [Aflatoxin B1 co-treated with beta-Naphthoflavone] results in decreased expression of PNO1 protein (PMID 39638853)
- Decitabine inhibits the reaction [Aflatoxin B1 results in decreased expression of POLL mRNA] (PMID 28458013)
- TP53 protein affects the reaction [Aflatoxin B1 results in increased expression of PPM1D mRNA] (PMID 22100608)
- [Aflatoxin B1 co-treated with beta-Naphthoflavone] results in increased expression of PRKAR1A protein (PMID 39638853)
- 2-(2-amino-3-methoxyphenyl)-4H-1-benzopyran-4-one inhibits the reaction [Aflatoxin B1 results in increased expression of PTGS2 protein] (PMID 27818125)
- bisindolylmaleimide I inhibits the reaction [Aflatoxin B1 results in increased expression of PTGS2 protein] (PMID 27818125)
- ethyl-1-(4-(2*3*3-trichloroacrylamide)phenyl)-5-(trifluoromethyl)-1H-pyrazole-4-carboxylate inhibits the reaction [Aflatoxin B1 results in increased expression of PTGS2 protein] (PMID 27818125)
- pyrazolanthrone inhibits the reaction [Aflatoxin B1 results in increased expression of PTGS2 protein] (PMID 27818125)
- SB 203580 inhibits the reaction [Aflatoxin B1 results in increased expression of PTGS2 protein] (PMID 27818125)
- [Aflatoxin B1 co-treated with beta-Naphthoflavone] results in decreased expression of PUM3 protein (PMID 39638853)
- Aflatoxin B1 inhibits the reaction [RARA protein binds to VDR enhancer] (PMID 36066700)
- Decitabine inhibits the reaction [Aflatoxin B1 results in decreased expression of RARRES1 mRNA] (PMID 28458013)
- RBFOX1 gene SNP affects the susceptibility to Aflatoxin B1 (PMID 25622337)
- [Aflatoxin B1 co-treated with beta-Naphthoflavone] results in decreased expression of RBM28 protein (PMID 39638853)
- [Aflatoxin B1 co-treated with beta-Naphthoflavone] results in decreased expression of RBM34 protein (PMID 39638853)
- [Aflatoxin B1 co-treated with beta-Naphthoflavone] results in decreased expression of RCL1 protein (PMID 39638853)
- [Aflatoxin B1 co-treated with beta-Naphthoflavone] results in decreased expression of RELN protein (PMID 39638853)
- [Aflatoxin B1 co-treated with beta-Naphthoflavone] results in increased expression of RETSAT protein (PMID 39638853)
- [Aflatoxin B1 co-treated with beta-Naphthoflavone] results in increased expression of RHBDD2 protein (PMID 39638853)
- [Plant Extracts co-treated with Aflatoxin B1 co-treated with aflatoxin B2 co-treated with aflatoxin G1 co-treated with aflatoxin G2] results in decreased expression of RNR2 mRNA (PMID 31904472)
- [Aflatoxin B1 co-treated with beta-Naphthoflavone] results in decreased expression of ROBO1 protein (PMID 39638853)
- [Aflatoxin B1 co-treated with beta-Naphthoflavone] results in decreased expression of RPF1 protein (PMID 39638853)
- [Aflatoxin B1 co-treated with beta-Naphthoflavone] results in decreased expression of RPF2 protein (PMID 39638853)
- [Aflatoxin B1 co-treated with beta-Naphthoflavone] results in decreased expression of RPL10A protein (PMID 39638853)
- [Aflatoxin B1 co-treated with beta-Naphthoflavone] results in decreased expression of RPL7L1 protein (PMID 39638853)
- [Aflatoxin B1 co-treated with beta-Naphthoflavone] results in increased expression of RRM2 protein (PMID 39638853)
- [Aflatoxin B1 co-treated with beta-Naphthoflavone] results in decreased expression of RRP12 protein (PMID 39638853)
- [Aflatoxin B1 co-treated with beta-Naphthoflavone] results in decreased expression of RRS1 protein (PMID 39638853)
- [Aflatoxin B1 co-treated with beta-Naphthoflavone] results in decreased expression of RSL1D1 protein (PMID 39638853)
- Decitabine inhibits the reaction [Aflatoxin B1 results in decreased expression of RUNX3 mRNA] (PMID 28458013)
- Aflatoxin B1 inhibits the reaction [Cholecalciferol affects the localization of RXRA protein] (PMID 36066700)
- Aflatoxin B1 inhibits the reaction [RXRA protein binds to VDR enhancer] (PMID 36066700)
- Aflatoxin B1 inhibits the reaction [RXRA protein binds to VDR promoter] (PMID 36066700)
- [Aflatoxin B1 co-treated with beta-Naphthoflavone] results in decreased expression of SCD protein (PMID 39638853)
- [Aflatoxin B1 co-treated with beta-Naphthoflavone] results in increased expression of SDCBP protein (PMID 39638853)
- [Aflatoxin B1 co-treated with beta-Naphthoflavone] results in decreased expression of SEC24D protein (PMID 39638853)
- [Zearalenone co-treated with Aflatoxin B1] results in increased expression of SERPINE1 mRNA (PMID 28965971)
- finrozole inhibits the reaction [Aflatoxin B1 results in increased expression of SLC22A11 mRNA] (PMID 23402939)
- [gluconic acid co-treated with Zinc Sulfate] promotes the reaction [Aflatoxin B1 results in increased expression of SOD1 mRNA] (PMID 27017951)
- Zinc Sulfate promotes the reaction [Aflatoxin B1 results in increased expression of SOD1 mRNA] (PMID 27017951)
- [Aflatoxin B1 co-treated with beta-Naphthoflavone] results in decreased expression of SPATS2L protein (PMID 39638853)
- [Aflatoxin B1 co-treated with beta-Naphthoflavone] results in decreased expression of SPTLC3 protein (PMID 39638853)
- [Plant Extracts co-treated with Aflatoxin B1 co-treated with aflatoxin B2 co-treated with aflatoxin G1 co-treated with aflatoxin G2] results in decreased expression of SRXN1 mRNA (PMID 31904472)
- [Aflatoxin B1 co-treated with beta-Naphthoflavone] results in increased expression of STAT1 protein (PMID 39638853)
- [Aflatoxin B1 co-treated with beta-Naphthoflavone] results in increased expression of STOM protein (PMID 39638853)
- [Aflatoxin B1 co-treated with Oxygen deficiency] results in decreased expression of SULT1A1 mRNA (PMID 33811995)
- [Aflatoxin B1 co-treated with Oxygen deficiency] results in decreased expression of SULT1E1 mRNA (PMID 33811995)
- [Aflatoxin B1 co-treated with beta-Naphthoflavone] results in increased expression of SULT2A1 protein (PMID 39638853)
- [Aflatoxin B1 co-treated with Oxygen deficiency] results in decreased expression of SULT2A1 mRNA (PMID 33811995)
- [Aflatoxin B1 co-treated with beta-Naphthoflavone] results in increased expression of TAP1 protein (PMID 39638853)
- [Aflatoxin B1 co-treated with beta-Naphthoflavone] results in decreased expression of TGFBR2 protein (PMID 39638853)
- [Aflatoxin B1 co-treated with beta-Naphthoflavone] results in decreased expression of TGFBR3 protein (PMID 39638853)
- TM4SF1-AS1 gene SNP affects the susceptibility to Aflatoxin B1 (PMID 25622337)
- [Aflatoxin B1 co-treated with beta-Naphthoflavone] results in increased expression of TOP2A protein (PMID 39638853)
- Aflatoxin B1 promotes the reaction [deoxynivalenol results in increased expression of TP53 mRNA] (PMID 30668976)
- TP53 protein affects the reaction [Aflatoxin B1 results in increased expression of TP53I3 mRNA] (PMID 22100608)
- TP53 protein affects the susceptibility to Aflatoxin B1 (PMID 28882572)
- [Zearalenone co-treated with Aflatoxin B1] promotes the reaction [deoxynivalenol results in increased expression of TP53 mRNA] (PMID 30668976)
- [Zearalenone co-treated with Aflatoxin B1] results in increased expression of TP73 mRNA (PMID 28965971)
- [Aflatoxin B1 co-treated with beta-Naphthoflavone] results in increased expression of TPX2 protein (PMID 39638853)
- [Aflatoxin B1 co-treated with beta-Naphthoflavone] results in decreased expression of TRIM24 protein (PMID 39638853)
- [Aflatoxin B1 co-treated with aflatoxin B2 co-treated with aflatoxin G1 co-treated with aflatoxin G2] results in increased expression of TXNIP mRNA (PMID 31904472)
- [Aflatoxin B1 co-treated with beta-Naphthoflavone] results in increased expression of UBXN1 protein (PMID 39638853)
- [Aflatoxin B1 co-treated with Oxygen deficiency] results in decreased expression of UGT1A6 mRNA (PMID 33811995)
- [Aflatoxin B1 co-treated with beta-Naphthoflavone] results in decreased expression of UTP14A protein (PMID 39638853)
- [Aflatoxin B1 co-treated with beta-Naphthoflavone] results in decreased expression of UTP18 protein (PMID 39638853)
- [Aflatoxin B1 co-treated with beta-Naphthoflavone] results in decreased expression of UTP20 protein (PMID 39638853)
- [Aflatoxin B1 co-treated with beta-Naphthoflavone] results in decreased expression of UTP6 protein (PMID 39638853)
- [Aflatoxin B1 co-treated with beta-Naphthoflavone] results in decreased expression of VASN protein (PMID 39638853)
- Aflatoxin B1 inhibits the reaction [Cholecalciferol affects the localization of VDR protein] (PMID 36066700)
- Aflatoxin B1 inhibits the reaction [Cholecalciferol results in increased expression of VDR mRNA] (PMID 36066700)
- Aflatoxin B1 inhibits the reaction [Cholecalciferol results in increased expression of VDR protein] (PMID 36066700)
- VDR polymorphism affects the susceptibility to Aflatoxin B1 (PMID 25483621)
- [Aflatoxin B1 co-treated with beta-Naphthoflavone] results in decreased expression of WDR12 protein (PMID 39638853)
- [Aflatoxin B1 co-treated with beta-Naphthoflavone] results in decreased expression of WDR46 protein (PMID 39638853)
- [Aflatoxin B1 co-treated with beta-Naphthoflavone] results in increased expression of XPC protein (PMID 39638853)
- [Aflatoxin B1 co-treated with beta-Naphthoflavone] results in decreased expression of YAP1 protein (PMID 39638853)

Effects on cell and tissue processes:
- [Aflatoxin B1 results in increased apoptotic process] which results in increased apoptotic body, in Fetus, Hepatocytes, Cell Line, Transformed (PMID 32607778)
- [CYP2A13 protein results in increased susceptibility to Aflatoxin B1] which results in increased apoptotic DNA fragmentation, in Bronchi, Epithelial Cells, Cell Line (PMID 26084420)
- Aflatoxin B1 results in decreased apoptotic process, in HEK293 Cells (PMID 34089297)
- Aflatoxin B1 results in increased apoptotic process, in Hep G2 Cells (PMID 24211421, 27017951)
- Aflatoxin B1 results in increased apoptotic process, in Fetus, Hepatocytes, Cell Line, Transformed (PMID 32607778)
- [Aflatoxin B1 results in increased cysteine-type peptidase activity] which results in increased apoptotic process, in Liver, Cell Line, Spheroids, Cellular (PMID 36941454)
- [gluconic acid co-treated with Zinc Sulfate] inhibits the reaction [Aflatoxin B1 results in increased apoptotic process], in Hep G2 Cells (PMID 27017951)
- gluconic acid inhibits the reaction [Aflatoxin B1 results in increased apoptotic process], in Hep G2 Cells (PMID 27017951)
- IDH3A protein inhibits the reaction [Aflatoxin B1 results in increased apoptotic process], in Hep G2 Cells (PMID 24211421)
- Zinc Sulfate inhibits the reaction [Aflatoxin B1 results in increased apoptotic process], in Hep G2 Cells (PMID 27017951)
- Aflatoxin B1 metabolite affects ATP biosynthetic process, in HCT116 Cells (PMID 35435491)
- Aflatoxin B1 affects ATP metabolic process, in HEK293 Cells, Intracellular Space (PMID 34089297)
- [Aflatoxin B1 affects ATP metabolic process] which results in decreased abundance of Adenosine Triphosphate, in HEK293 Cells, Intracellular Space (PMID 34089297)
- Aflatoxin B1 results in increased ATP metabolic process, in Liver, Cell Line, Tumor (PMID 33164849)
- [Aflatoxin B1 results in increased ATP metabolic process] which affects the abundance of Adenosine Triphosphate, in Liver, Cell Line, Tumor (PMID 33164849)
- [NEIL1 protein results in increased base-excision repair] inhibits the reaction [[Aflatoxin B1 metabolite results in increased DNA modification] which results in increased abundance of aflatoxin B1-formamidopyrimidine] (PMID 33595290)
- Aflatoxin B1 affects calcium ion import, in Placenta, Cell Line, Tumor (PMID 27818125)
- Aflatoxin B1 results in decreased cell-abiotic substrate adhesion, in Fetus, Hepatocytes, Cell Line (PMID 28458013)
- Aflatoxin B1 results in increased cell death, in Liver, Hepatocytes (PMID 25660481)
- Aflatoxin B1 results in increased cell death, in Caco-2 Cells (PMID 27153755)
- Aflatoxin B1 results in increased cell death, in Hep G2 Cells (PMID 18636399)
- Bentonite inhibits the reaction [Aflatoxin B1 results in increased cell death], in Caco-2 Cells (PMID 27153755)
- illite inhibits the reaction [Aflatoxin B1 results in increased cell death], in Caco-2 Cells (PMID 27153755)
- Aflatoxin B1 affects the reaction [Zearalenone results in decreased cell growth], in Caco-2 Cells (PMID 30668976)
